Curated chemical-gene interactions, Comparative Toxicogenomics Database
Organism: Rattus norvegicus

The compound results in increased expression of mRNA:
- Col3a1, Dnmt1, Dnmt3a, Dnmt3b, Mbd2, Mecp2 (PMID 30815999)
- Il6, Mir122, Mir34a, Nfe2l2, Tnf (PMID 33953864)
- Cybb, Nos2, Nos3, Nox4 (PMID 30496634)
- HOTAIR (PMID 37183931)

The compound results in increased expression of protein:
- Acta2, Cybb, Il6, Nos2, Nos3, Nox4, Tnf (PMID 30496634)
- Dnmt1, Mbd2, Mecp2 (PMID 30815999)
- Atg7, Hmgb1 (PMID 37183931)
- Bche (PMID 23573920)
- Gpt (PMID 33953864)

The compound results in decreased expression of mRNA:
- Meg3, Mir20b, Sirt1 (PMID 37183931)
- Thy1 (PMID 30815999)

The compound results in decreased expression of protein:
- Scgb1a1 (PMID 23573920)
- Thy1 (PMID 30815999)

The compound analog results in decreased expression of protein:
- Scgb1a1 (PMID 21279893)

The compound results in increased methylation of promoter:
- Thy1 (PMID 30815999)

The compound results in increased secretion of protein:
- Tnf (PMID 19697923)

Interactions in context:
- [the compound results in increased abundance of Organophosphorus Compounds] which results in increased expression of ADCY4 mRNA (PMID 39658253)
- [the compound results in increased abundance of Organophosphorus Compounds] which results in increased expression of ADCY6 mRNA (PMID 39658253)
- [the compound results in increased abundance of Organophosphorus Compounds] which results in increased expression of ADGRA2 mRNA (PMID 39658253)
- [the compound results in increased abundance of Organophosphorus Compounds] which results in increased expression of AGTR1B mRNA (PMID 39658253)
- [the compound results in increased abundance of Organophosphorus Compounds] which results in increased expression of AGTR2 mRNA (PMID 39658253)
- [the compound results in increased abundance of Organophosphorus Compounds] which results in decreased expression of AHNAK mRNA (PMID 39658253)
- [the compound results in increased abundance of Organophosphorus Compounds] which results in increased expression of AJUBA mRNA (PMID 39658253)
- [the compound results in increased abundance of Organophosphorus Compounds] which results in increased expression of AKR1B7 mRNA (PMID 39658253)
- [the compound results in increased abundance of Organophosphorus Compounds] which results in increased expression of AKR1B8 mRNA (PMID 39658253)
- [the compound results in increased abundance of Organophosphorus Compounds] which results in decreased expression of ALAS1 mRNA (PMID 39658253)
- [the compound results in increased abundance of Organophosphorus Compounds] which results in decreased expression of AMOTL2 mRNA (PMID 39658253)
- [the compound results in increased abundance of Organophosphorus Compounds] which results in decreased expression of ANGPTL2 mRNA (PMID 39658253)
- [the compound results in increased abundance of Organophosphorus Compounds] which results in increased expression of APCDD1 mRNA (PMID 39658253)
- [the compound results in increased abundance of Organophosphorus Compounds] which results in increased expression of ARHGAP32 mRNA (PMID 39658253)
- [the compound results in increased abundance of Organophosphorus Compounds] which results in decreased expression of ARSB mRNA (PMID 39658253)
- p-coumaric acid inhibits the reaction [the compound results in increased expression of ATG7 protein] (PMID 37183931)
- [the compound results in increased abundance of Organophosphorus Compounds] which results in decreased expression of ATP10A mRNA (PMID 39658253)
- [the compound results in increased abundance of Organophosphorus Compounds] which results in increased expression of ATP6 mRNA (PMID 39658253)
- [the compound results in increased abundance of Organophosphorus Compounds] which results in decreased expression of BIRC2 mRNA (PMID 39658253)
- [the compound results in increased abundance of Organophosphorus Compounds] which results in decreased expression of BTG1 mRNA (PMID 39658253)
- [the compound results in increased abundance of Organophosphorus Compounds] which results in decreased expression of C1QTNF1 mRNA (PMID 39658253)
- [the compound results in increased abundance of Organophosphorus Compounds] which results in increased expression of CALN1 mRNA (PMID 39658253)
- [the compound results in increased abundance of Organophosphorus Compounds] which results in decreased expression of CITED2 mRNA (PMID 39658253)
- [the compound results in increased abundance of Organophosphorus Compounds] which results in increased expression of COL18A1 mRNA (PMID 39658253)
- Decitabine inhibits the reaction [the compound results in increased expression of COL3A1 mRNA] (PMID 30815999)
- [the compound results in increased abundance of Organophosphorus Compounds] which results in decreased expression of COQ10B mRNA (PMID 39658253)
- [the compound results in increased abundance of Organophosphorus Compounds] which results in increased expression of COX2 mRNA (PMID 39658253)
- [the compound results in increased abundance of Organophosphorus Compounds] which results in decreased expression of CREM mRNA (PMID 39658253)
- [the compound results in increased abundance of Organophosphorus Compounds] which results in decreased expression of CWC25 mRNA (PMID 39658253)
- [the compound results in increased abundance of Organophosphorus Compounds] which results in decreased expression of CX3CL1 mRNA (PMID 39658253)
- [the compound results in increased abundance of Organophosphorus Compounds] which results in increased expression of CYP11A1 mRNA (PMID 39658253)
- [the compound results in increased abundance of Organophosphorus Compounds] which results in increased expression of CYP1B1 mRNA (PMID 39658253)
- [the compound results in increased abundance of Organophosphorus Compounds] which results in increased expression of CYP51 mRNA (PMID 39658253)
- [the compound results in increased abundance of Organophosphorus Compounds] which results in decreased expression of DBP mRNA (PMID 39658253)
- [the compound results in increased abundance of Organophosphorus Compounds] which results in decreased expression of DCTD mRNA (PMID 39658253)
- Decitabine inhibits the reaction [the compound results in increased expression of DNMT1 mRNA] (PMID 30815999)
- Decitabine inhibits the reaction [the compound results in increased expression of DNMT1 protein] (PMID 30815999)
- Decitabine inhibits the reaction [the compound results in increased expression of DNMT3A mRNA] (PMID 30815999)
- Decitabine inhibits the reaction [the compound results in increased expression of DNMT3B mRNA] (PMID 30815999)
- [the compound results in increased abundance of Organophosphorus Compounds] which results in decreased expression of EEPD1 mRNA (PMID 39658253)
- [the compound results in increased abundance of Organophosphorus Compounds] which results in decreased expression of ETNK1 mRNA (PMID 39658253)
- [the compound results in increased abundance of Organophosphorus Compounds] which results in decreased expression of ETS2 mRNA (PMID 39658253)
- [the compound results in increased abundance of Organophosphorus Compounds] which results in increased expression of FAM20A mRNA (PMID 39658253)
- [the compound results in increased abundance of Organophosphorus Compounds] which results in decreased expression of FASN mRNA (PMID 39658253)
- [the compound results in increased abundance of Organophosphorus Compounds] which results in increased expression of FDX1 mRNA (PMID 39658253)
- [the compound results in increased abundance of Organophosphorus Compounds] which results in increased expression of FMO2 mRNA (PMID 39658253)
- [the compound results in increased abundance of Organophosphorus Compounds] which results in decreased expression of FRZB mRNA (PMID 39658253)
- [the compound results in increased abundance of Organophosphorus Compounds] which results in increased expression of FZD7 mRNA (PMID 39658253)
- [the compound results in increased abundance of Organophosphorus Compounds] which results in decreased expression of GJA1 mRNA (PMID 39658253)
- [Gallic Acid co-treated with Dietary Fats co-treated with the compound] affects the expression of GPT protein (PMID 34745924)
- Gallic Acid inhibits the reaction [the compound results in increased expression of GPT protein] (PMID 33953864)
- p-coumaric acid inhibits the reaction [the compound results in increased expression of GPT protein] (PMID 37183931)
- [the compound results in increased abundance of Organophosphorus Compounds] which results in increased expression of GRAMD1B mRNA (PMID 39658253)
- [the compound results in increased abundance of Organophosphorus Compounds] which results in decreased expression of H3F3AL3 mRNA (PMID 39658253)
- [the compound results in increased abundance of Organophosphorus Compounds] which results in decreased expression of HMGCS1 mRNA (PMID 39658253)
- [Dietary Fats co-treated with the compound] affects the expression of HMOX1 mRNA (PMID 34745924)
- Gallic Acid affects the reaction [[Dietary Fats co-treated with the compound] affects the expression of HMOX1 mRNA] (PMID 34745924)
- [Gallic Acid co-treated with the compound] results in increased expression of HMOX1 mRNA (PMID 33953864)
- [the compound results in increased abundance of Organophosphorus Compounds] which results in decreased expression of HPX mRNA (PMID 39658253)
- [the compound results in increased abundance of Organophosphorus Compounds] which results in decreased expression of IFI27L2B mRNA (PMID 39658253)
- [the compound results in increased abundance of Organophosphorus Compounds] which results in increased expression of IGFBP6 mRNA (PMID 39658253)
- [the compound results in increased abundance of Organophosphorus Compounds] which results in increased expression of IGSF1 mRNA (PMID 39658253)
- [Dietary Fats co-treated with the compound] affects the expression of IL6 mRNA (PMID 34745924)
- Gallic Acid affects the reaction [[Dietary Fats co-treated with the compound] affects the expression of IL6 mRNA] (PMID 34745924)
- [the compound results in increased abundance of Organophosphorus Compounds] which results in decreased expression of INSIG1 mRNA (PMID 39658253)
- [the compound results in increased abundance of Organophosphorus Compounds] which results in increased expression of ITGB4 mRNA (PMID 39658253)
- [the compound results in increased abundance of Organophosphorus Compounds] which results in decreased expression of JUNB mRNA (PMID 39658253)
- [the compound results in increased abundance of Organophosphorus Compounds] which results in decreased expression of KANK2 mRNA (PMID 39658253)
- [the compound results in increased abundance of Organophosphorus Compounds] which results in increased expression of KCNK9 mRNA (PMID 39658253)
- [the compound results in increased abundance of Organophosphorus Compounds] which results in increased expression of KCNN2 mRNA (PMID 39658253)
- [the compound results in increased abundance of Organophosphorus Compounds] which results in decreased expression of LRAT mRNA (PMID 39658253)
- [the compound results in increased abundance of Organophosphorus Compounds] which results in increased expression of LRRC55 mRNA (PMID 39658253)
- Decitabine inhibits the reaction [the compound results in increased expression of MBD2 mRNA] (PMID 30815999)
- Decitabine inhibits the reaction [the compound results in increased expression of MBD2 protein] (PMID 30815999)
- [the compound results in increased abundance of Organophosphorus Compounds] which results in decreased expression of ME1 mRNA (PMID 39658253)
- Decitabine inhibits the reaction [the compound results in increased expression of MECP2 mRNA] (PMID 30815999)
- Decitabine inhibits the reaction [the compound results in increased expression of MECP2 protein] (PMID 30815999)
- [the compound results in increased abundance of Organophosphorus Compounds] which results in increased expression of MIA mRNA (PMID 39658253)
- [Dietary Fats co-treated with the compound] affects the expression of MIR122 mRNA (PMID 34745924)
- Gallic Acid affects the reaction [[Dietary Fats co-treated with the compound] affects the expression of MIR122 mRNA] (PMID 34745924)
- Gallic Acid inhibits the reaction [the compound results in increased expression of MIR122 mRNA] (PMID 33953864)
- p-coumaric acid inhibits the reaction [the compound results in decreased expression of MIR20B mRNA] (PMID 37183931)
- [Dietary Fats co-treated with the compound] affects the expression of MIR34A mRNA (PMID 34745924)
- Gallic Acid affects the reaction [[Dietary Fats co-treated with the compound] affects the expression of MIR34A mRNA] (PMID 34745924)
- Gallic Acid inhibits the reaction [the compound results in increased expression of MIR34A mRNA] (PMID 33953864)
- p-coumaric acid inhibits the reaction [the compound results in increased expression of MIR34A mRNA] (PMID 37183931)
- [the compound results in increased abundance of Organophosphorus Compounds] which results in decreased expression of MX2 mRNA (PMID 39658253)
- [the compound results in increased abundance of Organophosphorus Compounds] which results in decreased expression of MYBPC1 mRNA (PMID 39658253)
- [the compound results in increased abundance of Organophosphorus Compounds] which results in increased expression of ND3 mRNA (PMID 39658253)
- [the compound results in increased abundance of Organophosphorus Compounds] which results in increased expression of ND4 mRNA (PMID 39658253)
- [the compound results in increased abundance of Organophosphorus Compounds] which results in increased expression of ND6 mRNA (PMID 39658253)
- [the compound results in increased abundance of Organophosphorus Compounds] which results in increased expression of NEURL1B mRNA (PMID 39658253)
- [Dietary Fats co-treated with the compound] affects the expression of NFE2L2 mRNA (PMID 34745924)
- [the compound co-treated with p-coumaric acid] results in increased expression of NFE2L2 mRNA (PMID 37183931)
- Gallic Acid affects the reaction [[Dietary Fats co-treated with the compound] affects the expression of NFE2L2 mRNA] (PMID 34745924)
- [Gallic Acid co-treated with the compound] results in increased expression of NFE2L2 mRNA (PMID 33953864)
- p-coumaric acid promotes the reaction [the compound results in increased expression of NFE2L2 mRNA] (PMID 37183931)
- [the compound results in increased abundance of Organophosphorus Compounds] which results in decreased expression of NINJ1 mRNA (PMID 39658253)
- [the compound results in increased abundance of Organophosphorus Compounds] which results in increased expression of NOD2 mRNA (PMID 39658253)
- [the compound results in increased abundance of Organophosphorus Compounds] which results in decreased expression of NR4A1 mRNA (PMID 39658253)
- [the compound results in increased abundance of Organophosphorus Compounds] which results in decreased expression of NR4A2 mRNA (PMID 39658253)
- [the compound results in increased abundance of Organophosphorus Compounds] which results in decreased expression of NR4A3 mRNA (PMID 39658253)
- [the compound results in increased abundance of Organophosphorus Compounds] which results in decreased expression of PDIA5 mRNA (PMID 39658253)
- [the compound results in increased abundance of Organophosphorus Compounds] which results in increased expression of PGRMC1 mRNA (PMID 39658253)
- [the compound results in increased abundance of Organophosphorus Compounds] which results in decreased expression of PLVAP mRNA (PMID 39658253)
- [the compound results in increased abundance of Organophosphorus Compounds] which results in increased expression of PLXNB1 mRNA (PMID 39658253)
- [the compound results in increased abundance of Organophosphorus Compounds] which results in increased expression of QRFPR mRNA (PMID 39658253)
- [the compound results in increased abundance of Organophosphorus Compounds] which results in decreased expression of RDH16 mRNA (PMID 39658253)
- [the compound results in increased abundance of Organophosphorus Compounds] which results in decreased secretion of REN protein (PMID 39658253)
- [the compound results in increased abundance of Organophosphorus Compounds] which results in decreased expression of RNF213 mRNA (PMID 39658253)
- [the compound results in increased abundance of Organophosphorus Compounds] which results in decreased expression of RPLP2 mRNA (PMID 39658253)
- [the compound results in increased abundance of Organophosphorus Compounds] which results in decreased expression of RT1-N2 mRNA (PMID 39658253)
- [the compound results in increased abundance of Organophosphorus Compounds] which results in increased expression of SCARB1 mRNA (PMID 39658253)
- [the compound results in increased abundance of Organophosphorus Compounds] which results in decreased expression of SCD1 mRNA (PMID 39658253)
- [the compound results in increased abundance of Organophosphorus Compounds] which results in decreased expression of SCGB1C1 mRNA (PMID 39658253)
- [the compound results in increased abundance of Organophosphorus Compounds] which results in decreased expression of SEMA5A mRNA (PMID 39658253)
- [the compound results in increased abundance of Organophosphorus Compounds] which results in decreased expression of SLC25A25 mRNA (PMID 39658253)
- [the compound results in increased abundance of Organophosphorus Compounds] which results in decreased expression of SLFN5 mRNA (PMID 39658253)
- [the compound results in increased abundance of Organophosphorus Compounds] which results in increased expression of SPP1 mRNA (PMID 39658253)
- [the compound results in increased abundance of Organophosphorus Compounds] which results in increased expression of STAR mRNA (PMID 39658253)
- [the compound results in increased abundance of Organophosphorus Compounds] which results in increased expression of TCAF1 mRNA (PMID 39658253)
- [the compound results in increased abundance of Organophosphorus Compounds] which results in decreased expression of THBS1 mRNA (PMID 39658253)
- Decitabine inhibits the reaction [the compound results in decreased expression of THY1 mRNA] (PMID 30815999)
- Decitabine inhibits the reaction [the compound results in decreased expression of THY1 protein] (PMID 30815999)
- [the compound results in increased abundance of Organophosphorus Compounds] which results in decreased expression of TMA7 mRNA (PMID 39658253)
- [the compound results in increased abundance of Organophosphorus Compounds] which results in decreased expression of TMEM86A mRNA (PMID 39658253)
- [Dietary Fats co-treated with the compound] affects the expression of TNF mRNA (PMID 34745924)
- Gallic Acid affects the reaction [[Dietary Fats co-treated with the compound] affects the expression of TNF mRNA] (PMID 34745924)
- Gallic Acid inhibits the reaction [the compound results in increased expression of TNF mRNA] (PMID 33953864)
- p-coumaric acid inhibits the reaction [the compound results in increased expression of TNF protein] (PMID 37183931)
- [the compound results in increased abundance of Organophosphorus Compounds] which results in decreased expression of WNT4 mRNA (PMID 39658253)
- [the compound results in increased abundance of Organophosphorus Compounds] which results in decreased expression of ZFP36L1 mRNA (PMID 39658253)

Effects on cell and tissue processes:
- the compound results in decreased cellular metabolic process, in Lung, Epithelial Cells, Cell Line (PMID 30815999)
- [Dietary Fats co-treated with the compound] affects cholesterol metabolic process, in Serum (PMID 34745924)
- [[Dietary Fats co-treated with the compound] affects cholesterol metabolic process] which affects the abundance of Cholesterol, in Serum (PMID 34745924)
- the compound affects cholesterol metabolic process, in Serum (PMID 33953864, 37183931)
- [the compound affects cholesterol metabolic process] which results in increased abundance of Cholesterol, in Serum (PMID 33953864)
- Gallic Acid affects the reaction [[[Dietary Fats co-treated with the compound] affects cholesterol metabolic process] which affects the abundance of Cholesterol], in Serum (PMID 34745924)
- Gallic Acid inhibits the reaction [[the compound affects cholesterol metabolic process] which results in increased abundance of Cholesterol], in Serum (PMID 33953864)
- [Dietary Fats co-treated with the compound] affects detection of oxidative stress, in Liver (PMID 34745924)
- [[Dietary Fats co-treated with the compound] affects detection of oxidative stress] which affects the abundance of Malondialdehyde, in Liver (PMID 34745924)
- the compound results in increased detection of oxidative stress, in Liver (PMID 33953864, 37183931)
- [the compound results in increased detection of oxidative stress] which results in increased abundance of Malondialdehyde, in Liver (PMID 33953864, 37183931)
- Gallic Acid affects the reaction [[[Dietary Fats co-treated with the compound] affects detection of oxidative stress] which affects the abundance of Malondialdehyde], in Liver (PMID 34745924)
- Gallic Acid inhibits the reaction [[the compound results in increased detection of oxidative stress] which results in increased abundance of Malondialdehyde], in Liver (PMID 33953864)
- p-coumaric acid inhibits the reaction [[the compound results in increased detection of oxidative stress] which results in increased abundance of Malondialdehyde], in Liver (PMID 37183931)
- [Dietary Fats co-treated with the compound] affects inflammatory response, in Liver (PMID 34745924)
- Gallic Acid affects the reaction [[Dietary Fats co-treated with the compound] affects inflammatory response], in Liver (PMID 34745924)
- the compound results in increased leukocyte migration involved in inflammatory response, in Liver (PMID 37183931)
- p-coumaric acid inhibits the reaction [the compound results in increased leukocyte migration involved in inflammatory response], in Liver (PMID 37183931)
- [Dietary Fats co-treated with the compound] affects lipid droplet formation, in Liver, Hepatocytes (PMID 34745924)
- the compound results in increased lipid droplet formation, in Liver (PMID 33953864)
- Gallic Acid affects the reaction [[Dietary Fats co-treated with the compound] affects lipid droplet formation], in Liver, Hepatocytes (PMID 34745924)
- Gallic Acid inhibits the reaction [the compound results in increased lipid droplet formation], in Liver (PMID 33953864)
- the compound results in increased lipid oxidation, in Lung (PMID 30496634)
- [the compound results in increased lipid oxidation] which results in increased abundance of Malondialdehyde, in Lung (PMID 30496634)
- the compound results in increased negative regulation of glutathione peroxidase activity, in Lung (PMID 30496634)
- the compound results in increased negative regulation of superoxide dismutase activity, in Lung (PMID 30496634)
- the compound results in increased positive regulation of lymphocyte chemotaxis, in Lung (PMID 30496634)
- the compound results in increased positive regulation of neutrophil extravasation, in Lung (PMID 30496634)
- the compound results in increased positive regulation of vascular permeability, in Lung (PMID 30496634)
- [[the compound results in increased abundance of Organophosphorus Compounds] which affects regulation of aldosterone secretion] which results in decreased secretion of Aldosterone, in Serum (PMID 39658253)
- [[the compound results in increased abundance of Organophosphorus Compounds] which affects regulation of cholesterol metabolic process] which results in increased secretion of Cholesterol, LDL, in Serum (PMID 39658253)
- [[the compound results in increased abundance of Organophosphorus Compounds] which affects regulation of corticosterone secretion] which results in decreased secretion of Corticosterone, in Serum (PMID 39658253)
- [[the compound results in increased abundance of Organophosphorus Compounds] which affects regulation of triglyceride metabolic process] which results in increased secretion of Triglycerides, in Serum (PMID 39658253)
- [Dietary Fats co-treated with the compound] affects triglyceride metabolic process, in Serum (PMID 34745924)
- [[Dietary Fats co-treated with the compound] affects triglyceride metabolic process] which results in increased abundance of Triglycerides, in Serum (PMID 34745924)
- the compound affects triglyceride metabolic process, in Serum (PMID 33953864, 37183931)
- [the compound affects triglyceride metabolic process] which results in increased abundance of Triglycerides, in Serum (PMID 33953864, 37183931)
- Gallic Acid inhibits the reaction [[[Dietary Fats co-treated with the compound] affects triglyceride metabolic process] which results in increased abundance of Triglycerides], in Serum (PMID 34745924)
- Gallic Acid inhibits the reaction [[the compound affects triglyceride metabolic process] which results in increased abundance of Triglycerides], in Serum (PMID 33953864)
- p-coumaric acid inhibits the reaction [[the compound affects triglyceride metabolic process] which results in increased abundance of Triglycerides], in Serum (PMID 37183931)

Compound: Dust (MeSH D004391)
